Pathway: 7,8-dihydroneopterin triphosphate biosynthesis
Organism: Fervidobacterium nodosum (strain ATCC 35602 / DSM 5306 / Rt17-B1)

Class: Cofactor biosynthesis

Sub-pathway: 7,8-dihydroneopterin triphosphate from GTP
Step 1 of 1: GTP cyclohydrolase FolE2, gene folE2 (Fnod_0620), UniProt A7HKP2, EC 3.5.4.16
  GTP + H2O = 7,8-dihydroneopterin 3'-triphosphate + formate + H(+) [RHEA:17473]
  Evidence for the pathway: by sequence model
